Consistency Analysis of Genome-Scale Models of Bacterial Metabolism: A Metamodel Approach
Consistency Analysis of Genome-Scale Models of Bacterial Metabolism: A Metamodel Approach. Miguel Ponce-de-Leon, et al. PLoS One. 2015;10(12):e0143626. PMC4668087, F3

In a) a partial representation of the aerobic degradation of catechol is depicted (metabolites in circles were manually added to clarify the diagram). In b) the import of choline sulfate is shown as an example of an in-to-out linear pathway artifact. In c) an example of an artifact is shown, with a set of reactions corresponding to two different variants of the adenosylcobalamin biosynthetic pathway: early cobalt insertion (right side); late cobalt incorporation (left side). Cofactors and currency metabolites were excluded from this representation. Metabolite abbreviations can be found in .

Possible Homo sapiens genes, matched automatically to the figure's text: KIF23, KRT7, TAL1, SCLY, TCF19, SPARCL1, CCL3
